Organism: Homo sapiens
Source: HPMR, mainclass

Members (50):
1. ALK, AXL, DDR1, DDR2, EGFR, EPHA1, EPHA2, EPHA3, EPHA4, EPHA5, EPHA6, EPHA7, EPHA8, EPHB1, EPHB2, EPHB3, EPHB4, EPHB6, ERBB2, ERBB3, ERBB4, FGFR1, FGFR2, FGFR3, FGFR4, FGFRL1, FLT1, FLT3, FLT4, IGF1R, INSRR, KDR, LTK, MERTK, MST1R, MUSK, NTRK1, NTRK2, NTRK3, PDGFRA, PDGFRB, PTK7, ROR1, ROR2, ROS1, RYK, TEK, TFG, TIE1, TYRO3

Category: Receptor Tyrosine Kinases (RTK)